Pathway figure: Antitumor Activity In Vivo and Vitro of New Chiral Derivatives of Baicalin and Induced Apoptosis via the PI3K/Akt Signaling Pathway
Paper: Antitumor Activity In Vivo and Vitro of New Chiral Derivatives of Baicalin and Induced Apoptosis via the PI3K/Akt Signaling Pathway. Yi Hou, et al. Mol Ther Oncolytics. 2020 Dec 16;19:67-78. PMC7533372, GA1

Caption: Figure.
